trimegestone
Rattus norvegicus, Comparative Toxicogenomics Database, MeSH C050319

Interactions in context:
- trimegestone inhibits the reaction [Ethinyl Estradiol results in increased expression of C3 mRNA] (PMID 11566438)
